Phospholipid metabolism in Clostridium botulinum (strain Langeland / NCTC 10281 / Type F)

Class: Lipid metabolism

Member: Phosphate acyltransferase, gene plsX (CLI_2513), UniProt A7GG45, EC 2.3.1.274
  a fatty acyl-[ACP] + phosphate = an acyl phosphate + holo-[ACP] [RHEA:42292]
  Location: Cytoplasm
  Evidence for the pathway: by sequence model
